iEC042_1314: Anaplerotic Reactions
Organism: Escherichia coli 042
8 reactions and 10 genes.

1. Isocitrate lyase (ICL), EC 4.1.3.1
   Isocitrate → Glyoxylate + Succinate  (cytosol)
   Genes: aceA

2. Malate synthase (MALS), EC 2.3.3.9
   Acetyl-CoA + Glyoxylate + H2O → CoA + H+ + L-Malate  (cytosol)
   Genes: aceB or glcB

3. Malic enzyme (NAD) (ME1), EC 1.1.1.38, 1.1.1.39
   L-Malate + NAD+ → CO2 + NADH + Pyruvate  (cytosol)
   Genes: sfcA

4. Malic enzyme (NADP) (ME2), EC 1.1.1.40
   L-Malate + NADP+ → CO2 + NADPH + Pyruvate  (cytosol)
   Genes: maeB

5. Inorganic diphosphatase (PPA), EC 3.6.1.1
   H2O + Diphosphate → H+ + 2 Phosphate  (cytosol)
   Genes: surE or ppa or ppx

6. Inorganic triphosphatase (PPA2), EC 3.6.1.25
   H2O + Inorganic triphosphate → H+ + Phosphate + Diphosphate  (cytosol)
   Genes: ppx or surE

7. Phosphoenolpyruvate carboxykinase (PPCK), EC 4.1.1.49
   ATP + Oxaloacetate → ADP + CO2 + Phosphoenolpyruvate  (cytosol)
   Genes: pckA

8. Phosphoenolpyruvate carboxylase (PPC), EC 4.1.1.31
   CO2 + H2O + Phosphoenolpyruvate → H+ + Oxaloacetate + Phosphate  (cytosol)
   Genes: ppc